Curated chemical-gene interactions, Comparative Toxicogenomics Database (part 11 of 72)
Organism: Homo sapiens

- [[Gasoline co-treated with 1-Butanol] results in increased abundance of [the compound co-treated with Polycyclic Aromatic Hydrocarbons]] which results in decreased expression of CDC26 mRNA (PMID 29432896)
- [Gasoline results in increased abundance of [the compound co-treated with Polycyclic Aromatic Hydrocarbons]] which results in decreased expression of CDC26 mRNA (PMID 29432896)
- [Vehicle Emissions results in increased abundance of the compound] which results in increased expression of CDC27 mRNA (PMID 36877189)
- [Gasoline results in increased abundance of [the compound co-treated with Polycyclic Aromatic Hydrocarbons]] which results in increased expression of CDC34 mRNA (PMID 29432896)
- [Air Pollutants results in increased abundance of the compound] which results in decreased expression of CDC37L1 mRNA (PMID 37586242)
- [Air Pollutants results in increased abundance of the compound] which results in decreased expression of CDC37L1-DT mRNA (PMID 38156290)
- [Air Pollutants results in increased abundance of the compound] which results in decreased expression of CDC40 mRNA (PMID 37586242)
- [Vehicle Emissions results in increased abundance of the compound] which results in increased expression of CDC42 mRNA (PMID 36877189)
- [Air Pollutants results in increased abundance of the compound analog] which results in decreased expression of CDC42BPG mRNA (PMID 38156290)
- [Air Pollutants results in increased abundance of the compound] which results in decreased expression of CDC42BPG mRNA (PMID 38156290)
- [Air Pollutants results in increased abundance of the compound] which results in increased expression of CDC42BPG mRNA (PMID 37586242)
- [Air Pollutants results in increased abundance of the compound] which results in increased expression of CDC42EP1 mRNA (PMID 37586242, 38156290)
- [Air Pollutants results in increased abundance of the compound] which results in decreased expression of CDC42EP3 mRNA (PMID 37586242)
- [Air Pollutants results in increased abundance of the compound analog] which results in decreased expression of CDC42EP4 mRNA (PMID 38156290)
- [Air Pollutants results in increased abundance of the compound] which results in decreased expression of CDC42EP4 mRNA (PMID 38156290)
- [Air Pollutants results in increased abundance of the compound] which results in decreased expression of CDC6 mRNA (PMID 37586242)
- [Air Pollutants results in increased abundance of the compound] which results in increased expression of CDC6 mRNA (PMID 38156290)
- [Air Pollutants results in increased abundance of the compound] which results in decreased expression of CDC7 mRNA (PMID 37586242)
- [Air Pollutants results in increased abundance of the compound] which results in decreased expression of CDC73 mRNA (PMID 37586242)
- [Air Pollutants results in increased abundance of the compound] which results in decreased expression of CDCA2 mRNA (PMID 37586242)
- [Air Pollutants results in increased abundance of the compound] which results in decreased expression of CDCA3 mRNA (PMID 37586242, 38156290)
- [Air Pollutants results in increased abundance of the compound] which results in decreased expression of CDCA4 mRNA (PMID 37586242)
- [Air Pollutants results in increased abundance of the compound] which results in decreased expression of CDCA7 mRNA (PMID 37586242)
- [Air Pollutants results in increased abundance of the compound] which results in decreased expression of CDCA7L mRNA (PMID 37586242)
- [[Vehicle Emissions results in increased abundance of the compound] which co-treated with Allergens] results in increased expression of CDCA7L mRNA (PMID 38851342)
- [Air Pollutants results in increased abundance of the compound] which results in decreased expression of CDCA8 mRNA (PMID 37586242, 38156290)
- [[Gasoline co-treated with 1-Butanol] results in increased abundance of [the compound co-treated with Polycyclic Aromatic Hydrocarbons]] which results in increased expression of CDCP1 mRNA (PMID 29432896)
- [Gasoline results in increased abundance of [the compound co-treated with Polycyclic Aromatic Hydrocarbons]] which results in increased expression of CDCP1 mRNA (PMID 29432896)
- [Air Pollutants results in increased abundance of the compound] which results in decreased expression of CDCP2 mRNA (PMID 38200189)
- 10-(6'-plastoquinonyl)decyltriphenylphosphonium inhibits the reaction [the compound results in decreased expression of CDH1 mRNA] (PMID 39393465)
- 10-(6'-plastoquinonyl)decyltriphenylphosphonium inhibits the reaction [the compound results in decreased expression of CDH1 protein] (PMID 39393465)
- 3-(4-methylphenylsulfonyl)-2-propenenitrile inhibits the reaction [the compound results in decreased expression of CDH1 protein] (PMID 39189708)
- Acetylcysteine inhibits the reaction [the compound results in decreased expression of CDH1 protein] (PMID 32687961)
- [Air Pollutants results in increased abundance of the compound] which results in increased expression of CDH1 mRNA (PMID 37586242)
- [asarum oil results in increased abundance of Oils, Volatile] inhibits the reaction [the compound results in decreased expression of CDH1 protein] (PMID 35335934)
- chelex inhibits the reaction [the compound results in decreased expression of CDH1 protein] (PMID 39189708)
- CU-CPT22 inhibits the reaction [the compound results in decreased expression of CDH1 protein] (PMID 39189708)
- Deferoxamine inhibits the reaction [the compound results in decreased expression of CDH1 protein] (PMID 39189708)
- Dexamethasone inhibits the reaction [the compound results in decreased expression of CDH1 protein] (PMID 35335934)
- ethyl 6-(N-(2-chloro-4-fluorophenyl)sulfamoyl)cyclohex-1-ene-1-carboxylate inhibits the reaction [the compound results in decreased expression of CDH1 protein] (PMID 39189708)
- [[Gasoline co-treated with 1-Butanol] results in increased abundance of [the compound co-treated with Polycyclic Aromatic Hydrocarbons]] which results in increased expression of CDH1 mRNA (PMID 29432896)
- [[Gasoline co-treated with Ethanol] results in increased abundance of [the compound co-treated with Polycyclic Aromatic Hydrocarbons]] which results in increased expression of CDH1 mRNA (PMID 29432896)
- [[Gasoline co-treated with isobutyl alcohol] results in increased abundance of [the compound co-treated with Polycyclic Aromatic Hydrocarbons]] which affects the expression of CDH1 mRNA (PMID 29432896)
- [[Gasoline co-treated with isobutyl alcohol] results in increased abundance of [the compound co-treated with Polycyclic Aromatic Hydrocarbons]] which results in increased expression of CDH1 mRNA (PMID 29432896)
- [Gasoline results in increased abundance of [the compound co-treated with Polycyclic Aromatic Hydrocarbons]] which results in increased expression of CDH1 mRNA (PMID 29432896)
- IL9 protein affects the reaction [the compound results in decreased expression of CDH1 protein] (PMID 39259283)
- MK 2206 inhibits the reaction [the compound results in decreased expression of CDH1 protein] (PMID 32687961)
- stattic inhibits the reaction [the compound results in decreased expression of CDH1 protein] (PMID 39259283)
- [Vehicle Emissions results in increased abundance of the compound] which results in decreased expression of CDH1 mRNA (PMID 30010986)
- [Vehicle Emissions results in increased abundance of the compound] which results in decreased expression of CDH1 protein (PMID 30010986, 34852269)
- [Air Pollutants results in increased abundance of the compound] which results in decreased expression of CDH13 mRNA (PMID 37586242)
- CDH13 intron SNP results in increased susceptibility to [Air Pollutants results in increased abundance of the compound] (PMID 30476760)
- 10-(6'-plastoquinonyl)decyltriphenylphosphonium inhibits the reaction [the compound results in increased expression of CDH2 mRNA] (PMID 39393465)
- [asarum oil results in increased abundance of Oils, Volatile] inhibits the reaction [the compound results in increased expression of CDH2 protein] (PMID 35335934)
- Dexamethasone inhibits the reaction [the compound results in increased expression of CDH2 protein] (PMID 35335934)
- [Vehicle Emissions results in increased abundance of the compound] which results in increased expression of CDH2 mRNA (PMID 30010986)
- [Air Pollutants results in increased abundance of the compound] which results in decreased expression of CDH24 mRNA (PMID 38156290)
- [[Gasoline co-treated with 1-Butanol] results in increased abundance of [the compound co-treated with Polycyclic Aromatic Hydrocarbons]] which results in increased expression of CDH3 mRNA (PMID 29432896)
- [[Gasoline co-treated with Ethanol] results in increased abundance of [the compound co-treated with Polycyclic Aromatic Hydrocarbons]] which results in increased expression of CDH3 mRNA (PMID 29432896)
- [[Gasoline co-treated with isobutyl alcohol] results in increased abundance of [the compound co-treated with Polycyclic Aromatic Hydrocarbons]] which results in increased expression of CDH3 mRNA (PMID 29432896)
- [Gasoline results in increased abundance of [the compound co-treated with Polycyclic Aromatic Hydrocarbons]] which results in increased expression of CDH3 mRNA (PMID 29432896)
- [Air Pollutants results in increased abundance of the compound] which results in increased expression of CDH4 mRNA (PMID 38156290)
- [Vehicle Emissions results in increased abundance of the compound] which results in decreased expression of CDH4 mRNA (PMID 38156290)
- [Air Pollutants results in increased abundance of the compound] which results in increased expression of CDH5 mRNA (PMID 37586242)
- N-(1,2,3,5,6,7-hexahydro-S-indacen-4-ylcarbamoyl)-4-(2-hydroxy-2-propanyl)-2-furansulfonamide inhibits the reaction [the compound results in decreased expression of CDH5 protein] (PMID 33159583)
- NOTCH1 protein affects the reaction [the compound results in decreased expression of CDH5 protein] (PMID 33159583)
- [Air Pollutants results in increased abundance of the compound] which results in decreased expression of CDIPT mRNA (PMID 37586242)
- [Vehicle Emissions results in increased abundance of the compound] which results in increased expression of CDIPT mRNA (PMID 36877189)
- [Air Pollutants results in increased abundance of the compound] which results in decreased expression of CDK1 mRNA (PMID 37586242)
- [[Gasoline co-treated with 1-Butanol] results in increased abundance of [the compound co-treated with Polycyclic Aromatic Hydrocarbons]] which results in increased expression of CDK10 mRNA (PMID 29432896)
- [Vehicle Emissions results in increased abundance of the compound] which results in increased expression of CDK11B mRNA (PMID 36877189)
- [Air Pollutants results in increased abundance of the compound analog] which results in decreased expression of CDK18 mRNA (PMID 38156290)
- [Air Pollutants results in increased abundance of the compound] which results in decreased expression of CDK18 mRNA (PMID 34015297, 38156290)
- [Vehicle Emissions results in increased abundance of the compound] which results in decreased expression of CDK18 mRNA (PMID 36877189)
- [Vehicle Emissions results in increased abundance of the compound] which results in increased expression of CDK19 mRNA (PMID 36877189)
- hyperoside inhibits the reaction [the compound results in decreased expression of CDK2 protein] (PMID 38848825)
- [Air Pollutants results in increased abundance of the compound] which results in decreased expression of CDK2AP1 mRNA (PMID 37586242)
- hyperoside inhibits the reaction [the compound results in decreased expression of CDK4 protein] (PMID 38848825)
- [Air Pollutants results in increased abundance of the compound] which results in decreased expression of CDK5 mRNA (PMID 38156290)
- [[Gasoline co-treated with 1-Butanol] results in increased abundance of [the compound co-treated with Polycyclic Aromatic Hydrocarbons]] which results in increased expression of CDK5RAP3 mRNA (PMID 29432896)
- [Vehicle Emissions results in increased abundance of the compound] which results in decreased expression of CDK7 mRNA (PMID 36877189)
- [Vehicle Emissions results in increased abundance of the compound] which results in increased expression of CDKL2 mRNA (PMID 36877189)
- [Air Pollutants results in increased abundance of the compound analog] which results in increased expression of CDKL3 mRNA (PMID 38156290)
- [Air Pollutants results in increased abundance of the compound] which results in increased expression of CDKL3 mRNA (PMID 38156290)
- [Vehicle Emissions results in increased abundance of the compound] which results in decreased expression of CDKL5 mRNA (PMID 36877189)
- 4-((3-bromophenyl)amino)-6,7-dimethoxyquinazoline inhibits the reaction [the compound results in increased expression of CDKN1A mRNA] (PMID 19329556)
- 4-((3-bromophenyl)amino)-6,7-dimethoxyquinazoline inhibits the reaction [the compound results in increased expression of CDKN1A protein] (PMID 19329556)
- Acetylcysteine inhibits the reaction [the compound results in increased expression of CDKN1A mRNA] (PMID 35303175)
- AG 1879 inhibits the reaction [the compound results in increased expression of CDKN1A mRNA] (PMID 19329556)
- AG 1879 inhibits the reaction [the compound results in increased expression of CDKN1A protein] (PMID 19329556)
- [Air Pollutants results in increased abundance of the compound analog] which results in increased expression of CDKN1A mRNA (PMID 38156290)
- [Air Pollutants results in increased abundance of the compound] which results in decreased expression of CDKN1A mRNA (PMID 37586242)
- [Air Pollutants results in increased abundance of the compound] which results in increased expression of CDKN1A mRNA (PMID 38156290)
- [[Gasoline co-treated with 1-Butanol] results in increased abundance of [the compound co-treated with Polycyclic Aromatic Hydrocarbons]] which results in increased expression of CDKN1A mRNA (PMID 29432896)
- [[Gasoline co-treated with Ethanol] results in increased abundance of [the compound co-treated with Polycyclic Aromatic Hydrocarbons]] which results in increased expression of CDKN1A mRNA (PMID 29432896)
- [[Gasoline co-treated with isobutyl alcohol] results in increased abundance of [the compound co-treated with Polycyclic Aromatic Hydrocarbons]] which results in increased expression of CDKN1A mRNA (PMID 29432896)
- [Gasoline results in increased abundance of [the compound co-treated with Polycyclic Aromatic Hydrocarbons]] which results in increased expression of CDKN1A mRNA (PMID 29432896)
- hyperoside inhibits the reaction [the compound results in increased expression of CDKN1A protein] (PMID 38848825)
- IL7R mRNA alternative form inhibits the reaction [the compound results in decreased methylation of CDKN1A promoter] (PMID 35303175)
- IL7R mRNA alternative form inhibits the reaction [the compound results in increased expression of CDKN1A mRNA] (PMID 35303175)
- IL7R mRNA alternative form promotes the reaction [Acetylcysteine inhibits the reaction [the compound results in increased expression of CDKN1A mRNA]] (PMID 35303175)
- N-(1,2,3,5,6,7-hexahydro-S-indacen-4-ylcarbamoyl)-4-(2-hydroxy-2-propanyl)-2-furansulfonamide inhibits the reaction [the compound results in increased expression of CDKN1A protein] (PMID 33159583)
- NOTCH1 protein affects the reaction [the compound results in increased expression of CDKN1A protein] (PMID 33159583)
- oxidized-L-alpha-1-palmitoyl-2-arachidonoyl-sn-glycero-3-phosphorylcholine promotes the reaction [the compound affects the expression of CDKN1A mRNA] (PMID 17655762)
- [the compound co-treated with Biological Products] results in increased expression of CDKN1A mRNA (PMID 23454527)
- the compound promotes the reaction [oxidized-L-alpha-1-palmitoyl-2-arachidonoyl-sn-glycero-3-phosphorylcholine affects the expression of CDKN1A mRNA] (PMID 17655762)
- the compound results in increased phosphorylation of and results in increased stability of CDKN1A protein (PMID 24291038)
- [STAT3 protein binds to CDKN1A promoter] promotes the reaction [the compound results in increased expression of CDKN1A mRNA] (PMID 19329556, 19329556)
- STAT3 protein promotes the reaction [the compound results in increased expression of CDKN1A mRNA] (PMID 19329556)
- SYNE3 promotes the reaction [the compound results in increased expression of CDKN1A mRNA] (PMID 28366736)
- SYNE3 promotes the reaction [the compound results in increased expression of CDKN1A protein] (PMID 28366736)
- [Air Pollutants results in increased abundance of the compound] which results in decreased expression of CDKN1B mRNA (PMID 37586242)
- [Air Pollutants results in increased abundance of the compound analog] which results in decreased expression of CDKN1C mRNA (PMID 38156290)
- [Air Pollutants results in increased abundance of the compound] which results in decreased expression of CDKN1C mRNA (PMID 38156290)
- Acetylcysteine inhibits the reaction [the compound results in increased expression of CDKN2A mRNA] (PMID 35303175)
- Acetylcysteine inhibits the reaction [[Vehicle Emissions results in increased abundance of the compound] inhibits the reaction [DNMT1 protein binds to CDKN2A promoter]] (PMID 31551408)
- Acetylcysteine inhibits the reaction [[Vehicle Emissions results in increased abundance of the compound] inhibits the reaction [EZH2 protein binds to CDKN2A promoter]] (PMID 31551408)
- Acetylcysteine inhibits the reaction [[Vehicle Emissions results in increased abundance of the compound] promotes the reaction [KDM2A protein binds to CDKN2A promoter]] (PMID 31551408)
- Acetylcysteine inhibits the reaction [[Vehicle Emissions results in increased abundance of the compound] promotes the reaction [TET1 protein binds to CDKN2A promoter]] (PMID 31551408)
- Acetylcysteine inhibits the reaction [[Vehicle Emissions results in increased abundance of the compound] which results in increased expression of CDKN2A protein] (PMID 31551408)
- [Gasoline results in increased abundance of [the compound co-treated with Polycyclic Aromatic Hydrocarbons]] which results in increased expression of CDKN2A mRNA (PMID 29432896)
- hyperoside inhibits the reaction [the compound results in increased expression of CDKN2A protein] (PMID 38848825)
- IL7R mRNA alternative form inhibits the reaction [the compound results in increased expression of CDKN2A mRNA] (PMID 35303175)
- IL7R mRNA alternative form promotes the reaction [Acetylcysteine inhibits the reaction [the compound results in increased expression of CDKN2A mRNA]] (PMID 35303175)
- KDM2A protein affects the reaction [[Vehicle Emissions results in increased abundance of the compound] which results in increased expression of CDKN2A protein] (PMID 31551408)
- N-(1,2,3,5,6,7-hexahydro-S-indacen-4-ylcarbamoyl)-4-(2-hydroxy-2-propanyl)-2-furansulfonamide inhibits the reaction [the compound results in increased expression of CDKN2A protein] (PMID 33159583)
- NOTCH1 protein affects the reaction [the compound results in increased expression of CDKN2A protein] (PMID 33159583)
- TET1 protein affects the reaction [[Vehicle Emissions results in increased abundance of the compound] which results in increased expression of CDKN2A protein] (PMID 31551408)
- [Vehicle Emissions results in increased abundance of the compound] inhibits the reaction [DNMT1 protein binds to CDKN2A promoter] (PMID 31551408)
- [Vehicle Emissions results in increased abundance of the compound] inhibits the reaction [DNMT3B protein binds to CDKN2A promoter] (PMID 31551408)
- [Vehicle Emissions results in increased abundance of the compound] inhibits the reaction [EZH2 protein binds to CDKN2A promoter] (PMID 31551408)
- [Vehicle Emissions results in increased abundance of the compound] promotes the reaction [KDM2A protein binds to CDKN2A promoter] (PMID 31551408)
- [Vehicle Emissions results in increased abundance of the compound] promotes the reaction [TET1 protein binds to CDKN2A promoter] (PMID 31551408)
- [Vehicle Emissions results in increased abundance of the compound] which results in decreased methylation of CDKN2A promoter (PMID 31551408)
- [Vehicle Emissions results in increased abundance of the compound] which results in increased expression of CDKN2A mRNA (PMID 31551408)
- [Vehicle Emissions results in increased abundance of the compound] which results in increased expression of CDKN2A protein (PMID 31551408)
- [Air Pollutants results in increased abundance of the compound] which results in decreased expression of CDKN2AIP mRNA (PMID 37586242)
- [Gasoline results in increased abundance of [the compound co-treated with Polycyclic Aromatic Hydrocarbons]] which results in increased expression of CDKN2AIPNL mRNA (PMID 29432896)
- [Air Pollutants results in increased abundance of the compound analog] which results in decreased expression of CDKN2C mRNA (PMID 38156290)
- [Air Pollutants results in increased abundance of the compound] which results in decreased expression of CDKN2C mRNA (PMID 37586242, 38156290)
- [Air Pollutants results in increased abundance of the compound] which results in decreased expression of CDKN2D mRNA (PMID 38156290)
- 2-methyl-2H-pyrazole-3-carboxylic acid (2-methyl-4-o-tolylazophenyl)amide inhibits the reaction [the compound results in decreased expression of CDKN3 mRNA] (PMID 28655636)
- [Air Pollutants results in increased abundance of the compound] which results in decreased expression of CDKN3 mRNA (PMID 37586242)
- [Air Pollutants results in increased abundance of the compound analog] which results in decreased expression of CDON mRNA (PMID 38156290)
- [Air Pollutants results in increased abundance of the compound] which results in decreased expression of CDON mRNA (PMID 38156290)
- [Air Pollutants results in increased abundance of the compound] which results in increased expression of CDR1 mRNA (PMID 37586242)
- [Air Pollutants results in increased abundance of the compound] which results in decreased expression of CDR2 mRNA (PMID 37586242)
- [Air Pollutants results in increased abundance of the compound] which results in increased expression of CDRT4 mRNA (PMID 38156290)
- [Air Pollutants results in increased abundance of the compound] which results in decreased expression of CDS1 mRNA (PMID 38156290)
- [Gasoline results in increased abundance of [the compound co-treated with Polycyclic Aromatic Hydrocarbons]] which results in decreased expression of CDT1 mRNA (PMID 29432896)
- [Air Pollutants results in increased abundance of the compound] which results in increased expression of CDV3 mRNA (PMID 37586242)
- [Air Pollutants results in increased abundance of the compound] which results in increased expression of CEACAM1 mRNA (PMID 37586242)
- [Air Pollutants results in increased abundance of the compound] which results in increased expression of CEACAM19 mRNA (PMID 38156290)
- [Air Pollutants results in increased abundance of the compound] which results in increased expression of CEBPA-DT mRNA (PMID 38156290)
- oxidized-L-alpha-1-palmitoyl-2-arachidonoyl-sn-glycero-3-phosphorylcholine promotes the reaction [the compound affects the expression of CEBPB mRNA] (PMID 17655762)
- the compound promotes the reaction [oxidized-L-alpha-1-palmitoyl-2-arachidonoyl-sn-glycero-3-phosphorylcholine affects the expression of CEBPB mRNA] (PMID 17655762)
- [Air Pollutants results in increased abundance of the compound] which results in increased expression of CEBPB-AS1 mRNA (PMID 38156290)
- [Air Pollutants results in increased abundance of the compound] which results in decreased expression of CEBPD mRNA (PMID 38156290, 38200189)
- [Air Pollutants results in increased abundance of the compound] which results in increased expression of CEBPD mRNA (PMID 37586242)
- alpha-naphthoflavone promotes the reaction [the compound results in increased expression of CEBPD mRNA] (PMID 21652769)
- [[Gasoline co-treated with Ethanol] results in increased abundance of [the compound co-treated with Polycyclic Aromatic Hydrocarbons]] which results in increased expression of CEBPD mRNA (PMID 29432896)
- [Gasoline results in increased abundance of [the compound co-treated with Polycyclic Aromatic Hydrocarbons]] which results in increased expression of CEBPD mRNA (PMID 29432896)
- [Air Pollutants results in increased abundance of the compound] which results in increased expression of CEBPE mRNA (PMID 37586242)
- [Air Pollutants results in increased abundance of the compound analog] which results in increased expression of CEBPG mRNA (PMID 38156290)
- [Air Pollutants results in increased abundance of the compound] which results in increased expression of CEBPG mRNA (PMID 38156290)
- [[Gasoline co-treated with 1-Butanol] results in increased abundance of [the compound co-treated with Polycyclic Aromatic Hydrocarbons]] which results in increased expression of CEBPG mRNA (PMID 29432896)
- [Gasoline results in increased abundance of [the compound co-treated with Polycyclic Aromatic Hydrocarbons]] which results in increased expression of CEBPG mRNA (PMID 29432896)
- [Air Pollutants results in increased abundance of the compound] which results in decreased expression of CEBPZ mRNA (PMID 37586242)
- [Gasoline results in increased abundance of [the compound co-treated with Polycyclic Aromatic Hydrocarbons]] which results in increased expression of CEL mRNA (PMID 29432896)
- [Air Pollutants results in increased abundance of the compound] which results in increased expression of CELA2B mRNA (PMID 37586242)
- [Air Pollutants results in increased abundance of the compound] which results in increased expression of CELSR1 mRNA (PMID 37586242, 38156290)
- [Air Pollutants results in increased abundance of the compound analog] which results in decreased expression of CELSR2 mRNA (PMID 38156290)
- [Air Pollutants results in increased abundance of the compound] which results in decreased expression of CELSR2 mRNA (PMID 38156290)
- [Air Pollutants results in increased abundance of the compound analog] which results in decreased expression of CEMIP2 mRNA (PMID 38156290)
- [Air Pollutants results in increased abundance of the compound] which results in decreased expression of CEMIP2 mRNA (PMID 38156290)
- [[Gasoline co-treated with 1-Butanol] results in increased abundance of [the compound co-treated with Polycyclic Aromatic Hydrocarbons]] which results in increased expression of CEMIP2 mRNA (PMID 29432896)
- [Gasoline results in increased abundance of [the compound co-treated with Polycyclic Aromatic Hydrocarbons]] which results in increased expression of CEMIP2 mRNA (PMID 29432896)
- [Air Pollutants results in increased abundance of the compound] which results in increased expression of CEMP1 mRNA (PMID 37586242)
- 2-methyl-2H-pyrazole-3-carboxylic acid (2-methyl-4-o-tolylazophenyl)amide inhibits the reaction [the compound results in decreased expression of CENATAC mRNA] (PMID 28655636)
- [Air Pollutants results in increased abundance of the compound] which results in decreased expression of CEND1 mRNA (PMID 38156290)
- [Air Pollutants results in increased abundance of the compound] which results in decreased expression of CENPA mRNA (PMID 37586242, 38156290)
- [[Gasoline co-treated with 1-Butanol] results in increased abundance of [the compound co-treated with Polycyclic Aromatic Hydrocarbons]] which results in decreased expression of CENPA mRNA (PMID 29432896)
- [[Gasoline co-treated with isobutyl alcohol] results in increased abundance of [the compound co-treated with Polycyclic Aromatic Hydrocarbons]] which results in decreased expression of CENPA mRNA (PMID 29432896)
- [Air Pollutants results in increased abundance of the compound] which results in decreased expression of CENPBD1 mRNA (PMID 37586242)
- [Air Pollutants results in increased abundance of the compound] which results in decreased expression of CENPBD2P mRNA (PMID 37586242)
- [Air Pollutants results in increased abundance of the compound] which results in decreased expression of CENPC mRNA (PMID 37586242)
- [Air Pollutants results in increased abundance of the compound] which results in decreased expression of CENPE mRNA (PMID 37586242, 38156290)
- [Air Pollutants results in increased abundance of the compound analog] which results in decreased expression of CENPF mRNA (PMID 38156290)
- [Air Pollutants results in increased abundance of the compound] which results in decreased expression of CENPF mRNA (PMID 37586242, 38156290)
- [[Gasoline co-treated with isobutyl alcohol] results in increased abundance of [the compound co-treated with Polycyclic Aromatic Hydrocarbons]] which results in decreased expression of CENPF mRNA (PMID 29432896)
- [Air Pollutants results in increased abundance of the compound] which results in decreased expression of CENPI mRNA (PMID 38156290)
- [Air Pollutants results in increased abundance of the compound] which results in decreased expression of CENPK mRNA (PMID 37586242)
- [Air Pollutants results in increased abundance of the compound] which results in decreased expression of CENPL mRNA (PMID 37586242)
- [Air Pollutants results in increased abundance of the compound] which results in decreased expression of CENPM mRNA (PMID 37586242)
- [[Gasoline co-treated with Ethanol] results in increased abundance of [the compound co-treated with Polycyclic Aromatic Hydrocarbons]] which results in increased expression of CENPM mRNA (PMID 29432896)
- [Air Pollutants results in increased abundance of the compound] which results in decreased expression of CENPQ mRNA (PMID 37586242)
- [Vehicle Emissions results in increased abundance of the compound] which results in increased expression of CENPT mRNA (PMID 36877189)
- [Air Pollutants results in increased abundance of the compound] which results in decreased expression of CENPU mRNA (PMID 37586242)
- [Air Pollutants results in increased abundance of the compound] which results in decreased expression of CENPW mRNA (PMID 37586242, 38156290)
- [Air Pollutants results in increased abundance of the compound] which results in decreased expression of CENPX mRNA (PMID 38156290)

Compound: Particulate Matter (MeSH D052638)
